TLR signaling pathways
Cell Type Specific Expression of Toll-Like Receptors in Human Brains and Implications in Alzheimer's Disease. Henriette R. Frederiksen, et al. Biomed Res Int. 2019;2019:7420189. PMC6668540, F2

TLR signaling pathways. Depending on which TLR is stimulated, adaptor proteins MyD88, TRAM, TRIF, or MAL will associate with the TIR-site of the receptor. For the MyD88-dependent pathway, MyD88 recruits phosphorylated IRAK1 or 2 and associates with TRAF6. TRAF6 forms a complex with TAB1, TAB2, TAK1, UEV1A, and UBC13. The complex formation activates TAK1 which then phosphorylates the IKK complex. Once phosphorylated it can activate transcription factors involved in JNK signaling and NF-κB which results in production of various proinflammatory cytokines. The MyD88-independent pathway is initiated by TLR3 or 4 where TRIF associates and recruits TRAF6 of TBK1. TRAF6 results in NF-κB activation and TB1 in activation of the transcription factor IRK3, producing IFNβ. TRAF6 activation can also lead to IFNα production if activated by TLR 7, 8, or 9.

Text mining of the figure suggests these Homo sapiens genes: IRAK4, TRAF6, TAB2, IRF7, IRF3, IL16
